ATP:myosin-heavy-chain O-phosphotransferase
KEGG reaction R04023

[Equation]
ATP + Myosin heavy chain <=> ADP + Myosin heavy-chain phosphate

[Compounds]
  ATP (C00002, C10H16N5O13P3)
  ADP (C00008, C10H15N5O10P2)
  Myosin heavy chain (C02707, C5H8N2O3R2)
  Myosin heavy-chain phosphate (C03874, C5H9N2O6PR2)

[Substrate-product pairs]
  ATP / ADP (RC00002)
  Myosin heavy chain / Myosin heavy-chain phosphate (RC00428)

[Enzymes]
  myosin-heavy-chain kinase (EC 2.7.11.7)

[Cross-references]
  RHEA: 11427
